Equation: (2Z,4E)-2-aminomuconate + H2O = (2Z,4E)-2-hydroxyhexa-2,4-dienedioate + NH4(+)
Left side:
- (2Z,4E)-2-aminomuconate [(2Z,4E)-2-ammoniomuconate(1−)]: CHEBI:77859; formula C6H6NO4, charge -1; SMILES [NH3+]/C(=C\C=C\C(=O)[O-])C(=O)[O-]
- H2O [water]: CHEBI:15377; formula H2O, charge 0; SMILES O
Right side:
- (2Z,4E)-2-hydroxyhexa-2,4-dienedioate [(2Z,4E)-2-hydroxymuconate(2−)]: CHEBI:28080; formula C6H4O5, charge -2; SMILES O=C([O-])/C=C/C=C(\O)C(=O)[O-]
- NH4(+) [ammonium]: CHEBI:28938; formula H4N, charge 1; SMILES [NH4+]
Reaction SMILES (left to right): [NH3+]/C(=C\C=C\C(=O)[O-])C(=O)[O-].[H]O[H]>>O=C([O-])/C=C/C=C(\O)C(=O)[O-].[H][N+]([H])([H])[H]
Status: approved, chemically balanced.

Enzymes curated in Swiss-Prot (1 proteins, 1 organisms):
- Comamonas testosteroni (Pseudomonas testosteroni): cnbZ (Q09KQ6; experimental; PMID:16517619, PMID:17259310)

Literature: PMID:17259310, PMID:16517619

Enzyme classification: EC 3.5.99.11, 2-aminomuconate deaminase (2-hydroxymuconate-forming)
Cross-references: MetaCyc RXN-8845
Rhea entry RHEA:49460.
